Organism: Homo sapiens
Source: ComPPI, location

Members (3027):
- A0A075B6T1, A0A087WT64, A0A087WT87, A0A087WTL4, A0A087WTV6, A0A087WU07, A0A087WU62, A0A087WUH9, A0A087WUN7, A0A087WUT8, A0A087WUX9, A0A087WVM4, A0A087WVT9, A0A087WW65, A0A087WW80, A0A087WX97, A0A087WXU0, A0A087WYD0, A0A087WZN1, A0A087WZX2, A0A087X0U3, A0A087X2D5, A0A087X2E5, A0A0A0MQS1, A0A0A0MQS7, A0A0A0MQX8, A0A0A0MR33, A0A0A0MR82, A0A0A0MR90, A0A0A0MRG3, A0A0A0MRQ7, A0A0A0MRU0, A0A0A0MS29, A0A0A0MSI9, A0A0A0MSZ4, A0A0A0MT64, A0A0A0MT83, A0A0A0MTK1, A0A0A0MTN9, A0A0A0MTR6, A0A0B4J1R2, A0A0C4DFM0, A0A0C4DFM1, A0A0C4DFN8, A0A0C4DGN7, A0A0C4DGR6, A0A0C4DH75, A0A140TA84, A0A140TA86, A0A1B0GTB8
- A0A1B0GUI1, A0A1B0GUP7, A0A1B0GV14, A0A1W2PQS5, A0A1W2PRA3, A0A1W2PRH9, A0A286YF11, A0A2R8Y594, A0A2R8Y701, A0A2R8Y7Y4, A0A2R8Y849, A0A2R8YDA8, A0A2R8YDC7, A0A2R8YF99, A0A2R8YFG2, A0A2R8YGL3, A0JP07, A0PJH2, A0S183, A1A4G1, A1BG, A1L2Z2, A2A369, A2RUM7, A3KPE2, A4D0W4, A4D0Z3, A4D1H4, A4D1T3, A4D1U3, A4D1U5, A4D1V4, A4FTV9, A4FU71, A4GALT, A4IF54, A6NEM2, A6NHH0, A8K8L2, A8MRA7, A8MT40, A8MTY9, A8MX94, A8MY26, A8MYK1, A8MYV2, AAAS, AADAT, AAMDC, AARD
- AARS1, AARS2, AASDH, AASDHPPT, AASS, ABAT, ABCB10, ABCB6, ABCB7, ABCB8, ABCD1, ABCD4, ABCE1, ABCF2, ABCG1, ABHD10, ABHD11, ABLIM2, ABO, ACAA1, ACAA2, ACACA, ACACB, ACAD10, ACAD11, ACAD8, ACAD9, ACADL, ACADM, ACADS, ACADSB, ACADVL, ACAT1, ACAT2, ACKR4, ACMSD, ACO1, ACO2, ACOT1, ACOT13, ACOT2, ACOT7, ACOT8, ACOT9, ACOX1, ACOX2, ACOX3, ACOXL, ACP6, ACSBG2
- ACSF3, ACSL1, ACSL4, ACSL5, ACSL6, ACSM1, ACSM2B, ACSM3, ACSM5, ACSS1, ACSS3, ACY3, ADA2, ADAM28, ADAMTS12, ADAP1, ADAP2, ADCK1, ADCK2, ADCY1, ADH5, ADHFE1, ADISSP, ADNP2, ADO, ADPRS, ADSL, AFAP1, AFF1, AFG1L, AFG3L2, AFMID, AGAP2, AGFG1, AGK, AGMAT, AGPAT1, AGPAT2, AGPAT5, AGRN, AGTPBP1, AGXT, AGXT2, AHSA2P, AICDA, AIDA, AIFM1, AIFM2, AIFM3, AIM2
- AK2, AK3, AK4, AK8, AKAP1, AKAP10, AKIRIN2, AKR1A1, AKR1B1, ALAD, ALAS1, ALAS2, ALDH16A1, ALDH18A1, ALDH1B1, ALDH1L2, ALDH2, ALDH3B1, ALDH4A1, ALDH5A1, ALDH6A1, ALDH7A1, ALDH9A1, ALDOA, ALDOB, ALKBH1, ALKBH3, ALKBH7, AMACR, AMBRA1, AMDHD1, AMPD2, AMT, ANAPC13, ANGEL2, ANGPTL8, ANKEF1, ANKRD13D, ANKRD18A, ANKRD29, ANKRD33B, ANKRD37, ANKRD44, ANKRD52, ANKZF1, ANTXR2, AP1S1, AP4S1, APBB2, APEX1
- APEX2, APOBEC3F, APOBEC3H, APOC3, APOL3, APOO, APOOL, APTX, AR, ARAF, AREG, ARF3, ARF5, ARG2, ARGLU1, ARHGAP20, ARHGAP25, ARHGAP36, ARHGAP5-AS1, ARHGAP8, ARHGAP9, ARK2C, ARL10, ARL13B, ARL2, ARL2BP, ARL4D, ARMC1, ARMC10, ARMCX1, ARMCX2, ARMCX3, ARNT, ARPC1A, ARPC4, ARRDC2, AS3MT, ASAH2, ASB17, ASB2, ASCL4, ASL, ASMTL, ASNS, ATAD1, ATAD3A, ATAD3B, ATAD3C, ATCAY, ATF2
- ATG12, ATG13, ATG2A, ATOSB, ATP5F1A, ATP5F1B, ATP5F1C, ATP5F1D, ATP5F1E, ATP5F1EP2, ATP5IF1, ATP5MC1, ATP5MC2, ATP5MC3, ATP5ME, ATP5MF, ATP5MG, ATP5MJ, ATP5MK, ATP5PB, ATP5PD, ATP5PF, ATP5PO, ATP6AP2, ATP6V0B, ATP6V0C, ATP6V0D1, ATP6V0D2, ATP6V0E1, ATP6V0E2, ATP6V1A, ATP6V1B1, ATP6V1B2, ATP6V1C1, ATP6V1C2, ATP6V1D, ATP6V1E1, ATP6V1E2, ATP6V1F, ATP6V1G1, ATP6V1G2, ATP6V1G3, ATPAF1, ATPAF2, ATPSCKMT, ATRNL1, ATXN3, AUH, AURKAIP1, AZIN2
- AZU1, B0QXZ6, B0QY95, B0QYH2, B0QZ35, B1AHC3, B1AL05, B1ALA9, B1AQ61, B3GAT3, B3GNT3, B3GNT4, B3KM73, B3KRF7, B3KW44, B4DEM9, B4DFP7, B4DLN1, B4DM58, B4DPR9, B4DQ75, B4DZ84, B4GALNT3, B5MBW9, B5MC82, B5MCV2, B5MCW3, B7WPE2, B7Z3Z9, B7Z9I1, B7ZB02, B7ZM99, B8ZZ50, B8ZZJ6, B8ZZK1, B8ZZL3, B9A023, BAD, BAG5, BAIAP3, BAK1, BAX, BBC3, BCAS3, BCAS4, BCAT1, BCAT2, BCKDHA, BCKDHB, BCKDK
- BCL2, BCL2A1, BCL2L1, BCL2L10, BCL2L11, BCL2L13, BCL2L2, BCS1L, BDH1, BDH2, BDNF, BECN1, BEX3, BFSP1, BID, BLID, BLOC1S1, BLOC1S2, BLTP3A, BLVRB, BMP6, BMPR2, BNIP1, BNIP3, BNIP3L, BOK, BOLA1, BOLA2, BOLA3, BPGM, BPHL, BPI, BPNT1, BRD8, BRF1, BRI3BP, BRPF3, BRWD1, BSCL2, BTN2A2, C10orf62, C12orf50, C14orf119, C19orf12, C19orf47, C19orf73, C1QBP, C1orf115, C1orf122, C1orf174
- C21orf58, C2orf49, C2orf68, C2orf72, C5orf46, C6orf163, C8C3P2, C8orf33, C8orf82, C9IY40, C9IZ01, C9J384, C9J4K0, C9J7Q4, C9JAX3, C9JJ19, C9JNP8, C9JQ41, C9JRZ6, C9JU35, C9JZP6, C9orf40, CA5A, CA5B, CABCOCO1, CABP1, CABS1, CACNA2D1, CAD, CAMK2A, CAMTA2, CAPN10, CAPRIN2, CARD19, CARMIL2, CARNMT1, CARS2, CASD1, CASP14, CASP3, CASP4, CASP7, CASP8, CASP8AP2, CASP9, CASQ1, CASTOR1, CASTOR3P, CAT, CAVIN1
- CBR3, CBR4, CBX6, CCAR2, CCDC102B, CCDC117, CCDC184, CCDC191, CCDC25, CCDC39, CCDC51, CCDC80, CCDC90B, CCM2, CCNB1, CCNC, CCND3, CCNL1, CCR7, CCT6B, CD209, CD34, CD72, CDA, CDH26, CDK1, CDK2AP1, CDK5RAP1, CDKAL1, CDKN2A, CDKN2D, CDRT4, CDS1, CDS2, CEACAM19, CEND1, CENPA, CENPV, CENPW, CEP72, CEP85, CEP89, CES3, CES4A, CFAP20, CFAP410, CFAP46, CFAP65, CGB1, CGB2
- CGN, CGNL1, CHAC2, CHAT, CHCHD1, CHCHD10, CHCHD2, CHCHD2P9, CHCHD3, CHCHD4, CHCHD5, CHCHD6, CHCT1, CHD1L, CHDH, CHPF, CHST13, CHSY1, CHSY3, CIAPIN1, CIBAR1, CIDEA, CIMAP1A, CINP, CISD1, CISD2, CISH, CKAP2, CKLF, CKMT1A, CKMT2, CKS1B, CKS2, CLIC4, CLN3, CLPB, CLPP, CLPX, CLU, CLYBL, CMC1, CMC2, CMC4, CMSS1, CNKSR3, CNN1, CNN2, CNN3, CNTNAP3B, COA1
- COA3, COA5, COA6, COA7, COA8, COASY, COL4A2, COL5A3, COMMD6, COQ10A, COQ10B, COQ2, COQ3, COQ4, COQ5, COQ6, COQ7, COQ8A, COQ8B, COQ9, CORO1C, COX10, COX11, COX14, COX15, COX16, COX17, COX18, COX19, COX20, COX4I1, COX4I2, COX5A, COX5B, COX6A1, COX6A2, COX6B1, COX6B2, COX6C, COX7A2, COX7A2L, COX7B, COX7C, COX8A, CPD, CPED1, CPNE2, CPNE3, CPOX, CPPED1
- CPS1, CPT1A, CPT1B, CPT2, CRAT, CREB3L4, CREBL2, CREBZF, CREM, CRLS1, CROT, CRY1, CRYAA, CRYAB, CS, CSAD, CSAG1, CSAG2, CSPG5, CTLA4, CTNNBIP1, CTU2, CWC15, CYB5A, CYB5B, CYB5D1, CYBA, CYBB, CYC1, CYCS, CYP11A1, CYP11B1, CYP11B2, CYP17A1, CYP19A1, CYP1A2, CYP1B1, CYP24A1, CYP27A1, CYP27C1, CYP2D6, CYP4A11, CYP4A22, CYP4F22, CYREN, D2HGDH, D2IYK5, D3DWX8, D3DX48, D3DX49
- D6RAN8, D6RB92, D6REX0, D6RFM5, D6RGC4, DAAM1, DALRD3, DAO, DAP, DAP3, DAPL1, DARS2, DBT, DCAF15, DCAF17, DCAF5, DCAF8, DCAKD, DCP1B, DCPS, DCTN3, DCTN6, DCTPP1, DDAH1, DDC, DDT, DDTL, DDX19B, DDX28, DDX49, DECR1, DECR2, DEGS1, DELE1, DELEC1, DEPP1, DEPTOR, DGAT2, DGKA, DGKQ, DGLUCY, DGUOK, DHFR, DHFR2, DHODH, DHRS2, DHRS3, DHRS4, DHRS7, DHTKD1
- DHX29, DHX30, DHX35, DHX57, DIABLO, DIMT1, DIS3, DIS3L, DISC1, DLAT, DLD, DLG3, DLGAP5, DLST, DMAC1, DMAC2L, DMPK, DNA2, DNAAF3, DNAH5, DNAJA3, DNAJC11, DNAJC15, DNAJC19, DNAJC2, DNAJC27, DNAJC28, DNAJC3, DNALI1, DNASE1L2, DNLZ, DNM1, DNM1L, DNM2, DNM3, DOCK8, DOK1, DOK5, DOK7, DOP1B, DPF1, DPP9, DPY19L2, DPYD, DPYSL4, DTNB, DTX3L, DTYMK, DUS1L, DUSP1
- DUSP13A, DUSP13B, DUSP14, DUSP26, DUSP28, DUT, DYDC2, DYNC2H1, DYNLT5, E5KLJ9, E5RIK9, E7EPM6, E7EQY1, E7EVB6, E7EWK1, E7EWW0, E9PC49, E9PC66, E9PCR7, E9PCX7, E9PDD6, E9PDF2, E9PDJ2, E9PDV3, E9PE82, E9PEX6, E9PEY4, E9PGQ0, E9PH64, E9PHF7, E9PIH3, E9PIM0, E9PJV7, E9PLV3, EARS2, ECH1, ECHDC1, ECHDC2, ECHS1, ECI1, ECI2, ECSIT, EDF1, EEF1G, EFCAB2, EFHC2, EFNA2, EFR3B, EHBP1, EHHADH
- EIF2A, EIF4E1B, EIF4E2, EIF4EBP2, EIF4G1, ELAC2, ELK3, ELMOD3, ELN, ELP3, ELP4, EMC8, EML6, ENDOG, ENOSF1, ENY2, EOLA1, EPB41L4B, ERAL1, ERBB4, ERCC6L2, ERI2, ERI3, ERICH1, ERN1, ESR2, ETFA, ETFB, ETFBKMT, ETFDH, ETFRF1, ETHE1, ETNPPL, EVC2, EXD2, EXOC3, EXOC3-AS1, EXOG, EXOSC2, EXOSC8, EYA2, F2Z2J3, F2Z2Q0, F5GZQ3, F5H6A5, F5H7K1, F6RGN5, F6RJU0, F6VJB4, F7
- F8VVS7, F8W1Z2, F8W6N5, F8W6W4, F8W7S1, F8W7W8, F8WAE5, F8WDT5, FA2H, FAAH, FAAH2, FADS1, FADS2, FADS3, FAHD1, FAHD2A, FAHD2B, FAIM2, FAM110A, FAM110B, FAM110C, FAM124B, FAM136A, FAM162A, FAM167A, FAM171B, FAM210A, FAM210B, FAM218A, FAM222A, FAM27E3, FAM3A, FAM76A, FAM78B, FAM83F, FANCG, FAR1, FAR2, FARS2, FARSA, FAS, FASN, FASTK, FASTKD1, FASTKD2, FASTKD3, FASTKD5, FATE1, FAXC, FBXL12
- FBXL4, FBXO17, FBXO21, FBXO33, FBXO7, FBXW5, FDPS, FDX1, FDX2, FDXACB1, FDXR, FECH, FEN1, FGF14, FGFR1OP2, FH, FHIP1B, FIBP, FICD, FIRRM, FIS1, FKBP5, FKBP8, FKBP9, FLACC1, FLVCR1, FMC1, FN3K, FNDC5, FOXB1, FOXN4, FOXO1, FOXO3, FOXRED1, FPGS, FRAT2, FRMD6, FSIP2, FSTL4, FTH1, FTHL17, FUNDC1, FUNDC2, FUT3, FUT8, FXN, FXYD2, FYN, FZD9, G0S2
- G3V325, G3V502, G3XA84, G3XAL0, G3XAL1, G5E9P5, G5E9W7, G5E9Y1, G8JLG1, GABARAPL1, GAD1, GAD2, GADD45GIP1, GAGE12B, GAGE12F, GAGE12G, GAGE12I, GAGE2E, GAGE8, GALK2, GALNT18, GANAB, GAPDH, GAPDHS, GARIN5B, GARS1, GART, GATB, GATC, GATD3, GATM, GCAT, GCDH, GCH1, GCLM, GCSH, GDAP1, GEMIN8, GFER, GFM1, GFM2, GFOD1, GFUS, GGACT, GHITM, GIGYF1, GIMAP2, GIMAP5, GIMAP6, GIMAP8
- GJA1, GJB2, GK, GK2, GK5, GKAP1, GLB1L, GLB1L3, GLCE, GLDC, GLE1, GLG1, GLO1, GLOD4, GLRX2, GLRX5, GLS, GLS2, GLT1D1, GLT8D1, GLUD1, GLUD2, GLUL, GLYAT, GLYR1, GMPPA, GMPPB, GNA11, GNA12, GNA13, GNA14, GNA15, GNAI1, GNAI2, GNAI3, GNAL, GNAO1, GNAQ, GNAS, GNAT3, GNG12, GNG13, GNG2, GNG3, GNG4, GNG5, GNG7, GNG8, GNPAT, GOLM2
- GOLPH3, GOT1, GOT1L1, GOT2, GPAM, GPAT3, GPAT4, GPATCH8, GPD1L, GPD2, GPN1, GPR87, GPS2, GPT2, GPX1, GPX4, GPX8, GRAMD4, GRAPL, GREB1, GREB1L, GRHPR, GRK6, GRM8, GRPEL1, GRPEL2, GRSF1, GRTP1, GSDMA, GSE1, GSR, GSTK1, GSTO1, GSTP1, GSTT1, GSTT2, GSTT2B, GSTZ1, GTF3C4, GTPBP10, GTPBP3, GTPBP8, GUCY2C, GUF1, GUK1, GXYLT1, H0UI06, H0YAJ5, H0YDH4, H0YG85
- H2AB1, H2AC1, H2AC12, H2AC14, H2AC15, H2AC18, H2AC20, H2AC21, H2AC25, H2AC4, H2AC6, H2AC7, H2AJ, H2AX, H2AZ1, H2AZ2, H2BC1, H2BC13, H2BC14, H2BC5, H2BW1, H3-3A, H3-4, H3-5, H3-7, H3BNV9, H3BQQ4, H3BRE9, H3BRL8, H3BSW6, H3BT65, H3C11, H3C15, H4C4, H4C7, H7BXQ8, H7BXY1, H7BXY3, HACD3, HACE1, HADH, HADHA, HADHB, HAL, HARS1, HARS2, HAUS3, HAX1, HBE1, HBQ1
- HBZ, HCCS, HCFC1, HCRT, HDDC2, HDGF, HDHD2, HDHD3, HDHD5, HEATR1, HEATR6, HEBP2, HECTD3, HEMK1, HEXD, HEYL, HFE, HHEX, HIBADH, HIBCH, HIF3A, HIGD1A, HIGD2A, HIGD2B, HINT2, HINT3, HIVEP1, HJURP, HK1, HK2, HKDC1, HLCS, HMGCL, HMGCLL1, HMGCS2, HMGXB3, HNRNPLL, HOGA1, HOXB9, HOXD12, HPDL, HRK, HRNR, HS1BP3, HS2ST1, HSCB, HSD17B1, HSD17B10, HSD17B4, HSD17B7
- HSD17B8, HSD3B1, HSD3B2, HSDL2, HSPA1A, HSPA1B, HSPA9, HSPBAP1, HSPD1, HSPE1, HTD2, HTRA2, HYI, HYPK, I3L0B8, I3L3W6, I3L448, IAH1, IARS2, IBA57, ICA1L, ICAM3, IDE, IDH2, IDH3A, IDH3B, IDH3G, IDI1, IFI27, IFI6, IFIT3, IFT27, IFT57, IKBKE, IL18R1, IL24, ILF3, IMMP1L, IMMP2L, IMMT, IMPA1, IMPA2, INO80C, INTS14, INTS6L, INTS9, IP6K2, IPO5, IPO7, IQCE
- IQCN, IRAK1, IRAK1BP1, IRAK4, IRF3, IRGM, IRS4, IRX6, ISCA1, ISCA2, ISCU, ISOC2, IST1, ISY1, ITGB3BP, ITGB5, ITPK1, IVD, J3KMX2, J3KMY6, J3KNA0, J3KNB5, J3KPP0, J3KPT4, J3KQ48, J3KQY1, J3KQY6, J3KS15, J3QSZ6, J3QW43, JADE1, JARID2, JMJD4, JMJD7, K4DI96, K7ELE9, K7ENM8, K7EPW3, KANK2, KARS1, KATNA1, KCNAB3, KCTD12, KCTD18, KCTD6, KDM3A, KGD4, KIAA0930, KIF1A, KIF1C
- KIF2B, KIFBP, KLC2, KLC4, KLHDC9, KLHL21, KLHL29, KMO, KPNA1, KPNA3, KPNB1, KRT17, KRT25, KYAT1, KYAT3, KYNU, L2HGDH, LACTB, LACTB2, LAMA5, LAMB3, LAMC1, LAMTOR2, LAP3, LARS2, LCLAT1, LDAF1, LDHAL6B, LDHD, LETM1, LETM2, LETMD1, LGALS2, LGALS3, LHPP, LIG1, LIG3, LIMS2, LINC03040, LINC03122, LIPT1, LMO1, LONP1, LONP2, LONRF1, LONRF2, LONRF3, LPCAT2, LPCAT4, LPIN1
- LRP11, LRP12, LRP2, LRPPRC, LRR1, LRRC20, LRRC28, LRRC3, LRRC40, LRRC57, LRRC59, LRRC8A, LRRC8D, LRRK1, LRRK2, LUC7L, LYPLAL1, LYRM1, LYRM2, LYRM4, LYRM7, LYSMD2, M0QYT9, M1AP, MACC1, MACROD1, MACROD2, MAD2L1, MAFF, MAGIX, MAIP1, MALSU1, MAN1C1, MAN2B1, MANBAL, MANEA, MANEAL, MAOA, MAOB, MAP1LC3B, MAP2K3, MAPK10, MAPK11, MAPK12, MAPK14, MAPK15, MAPKAP1, MARCHF1, MARCHF5, MARS2
- MAST4, MAT2B, MATCAP2, MAVS, MBD3, MBD3L2, MBNL1, MBNL2, MBNL3, MBOAT1, MBTPS2, MCAT, MCCC1, MCCC2, MCCD1, MCEE, MCL1, MCU, MCUB, MCUR1, MDH1, MDH2, ME1, ME2, MECR, MED25, MEST, METAP1D, METTL15, METTL22, METTL23, METTL26, METTL8, MFF, MFHAS1, MFN1, MFN2, MFSD10, MFSD12, MFSD14A, MFSD14B, MFSD3, MFSD6, MFSD8, MFSD9, MGARP, MGME1, MGST1, MIB1, MICOS10
- MICOS13, MICU1, MICU2, MICU3, MIEF1, MIEF2, MIGA1, MIPEP, MITD1, MIX23, MLYCD, MMAA, MMAB, MMADHC, MMP23B, MMP24, MMUT, MOAP1, MOB1A, MOB3B, MOB3C, MOCOS, MOCS1, MON2, MORC3, MORC4, MORN1, MOSPD1, MPC1, MPC2, MPDU1, MPP2, MPPED2, MPST, MPV17, MPV17L2, MRI1, MRM1, MRM2, MRM3, MRPL1, MRPL10, MRPL11, MRPL12, MRPL13, MRPL14, MRPL15, MRPL16, MRPL17, MRPL18
- MRPL19, MRPL2, MRPL20, MRPL21, MRPL22, MRPL23, MRPL24, MRPL27, MRPL28, MRPL3, MRPL30, MRPL32, MRPL33, MRPL34, MRPL35, MRPL36, MRPL37, MRPL38, MRPL39, MRPL4, MRPL40, MRPL41, MRPL42, MRPL43, MRPL44, MRPL45, MRPL46, MRPL47, MRPL48, MRPL49, MRPL50, MRPL51, MRPL52, MRPL53, MRPL54, MRPL55, MRPL57, MRPL58, MRPL9, MRPS10, MRPS11, MRPS12, MRPS14, MRPS15, MRPS16, MRPS17, MRPS18A, MRPS18B, MRPS18C, MRPS2
- MRPS21, MRPS22, MRPS23, MRPS24, MRPS25, MRPS26, MRPS27, MRPS28, MRPS30, MRPS31, MRPS33, MRPS34, MRPS35, MRPS5, MRPS6, MRPS7, MRPS9, MRRF, MRS2, MSANTD4, MSRB2, MSRB3, MSTO1, MT-ATP6, MT-ATP8, MT-CO1, MT-CO2, MT-CO3, MT-CYB, MT-ND1, MT-ND2, MT-ND3, MT-ND4, MT-ND4L, MT-ND5, MT-ND6, MT-RNR2, MTARC1, MTARC2, MTCH1, MTCH2, MTERF1, MTERF2, MTERF3, MTERF4, MTFMT, MTFP1, MTFR1, MTFR1L, MTFR2
- MTG1, MTG2, MTHFD1, MTHFD1L, MTHFD2, MTHFD2L, MTHFR, MTHFS, MTIF2, MTIF3, MTO1, MTPAP, MTRES1, MTRF1, MTRF1L, MTRFR, MTRR, MTX1, MTX2, MTX3, MUL1, MX1, MX2, MXD1, MYBPH, MYCBP, MYD88, MYG1, MYH1, MYH10, MYH13, MYH15, MYH2, MYH3, MYH4, MYH7, MYH7B, MYH8, MYH9, MYL10, MYL3, MYO19, MYOC, MYOM2, MYORG, MYZAP, MZT1, Mgu, NAA11, NAA60
- NACC2, NADK2, NAGLU, NAGS, NANS, NAPG, NAPRT, NARF, NARS2, NAT14, NAT8L, NAT9, NATD1, NAXD, NAXE, NBR1, NCBP1, NCCRP1, NDFIP2, NDRG4, NDST1, NDUFA1, NDUFA10, NDUFA11, NDUFA12, NDUFA13, NDUFA2, NDUFA3, NDUFA4, NDUFA4L2, NDUFA5, NDUFA6, NDUFA7, NDUFA8, NDUFA9, NDUFAB1, NDUFAF1, NDUFAF2, NDUFAF3, NDUFAF4, NDUFAF5, NDUFAF6, NDUFAF7, NDUFAF8, NDUFB1, NDUFB10, NDUFB11, NDUFB2, NDUFB3, NDUFB4
- NDUFB5, NDUFB6, NDUFB7, NDUFB8, NDUFB9, NDUFC2, NDUFS1, NDUFS2, NDUFS3, NDUFS4, NDUFS5, NDUFS6, NDUFS7, NDUFS8, NDUFV1, NDUFV2, NDUFV3, NECAB2, NECTIN3, NEDD4L, NEK9, NF1, NFKB1, NFKBID, NFS1, NFU1, NGDN, NGRN, NIF3L1, NIPSNAP1, NIPSNAP2, NIPSNAP3A, NIT1, NKTR, NLGN2, NLN, NLRP5, NLRX1, NME2P1, NME4, NME6, NME7, NMES1, NMNAT3, NNT, NOA1, NOC3L, NOCT, NOD1, NOL3
- NOL6, NOL7, NOS1, NOS1AP, NOX4, NOXA1, NOXO1, NPL, NPTN, NPY1R, NQO1, NR3C1, NRDC, NRDE2, NSD2, NSD3, NSG1, NSUN3, NSUN4, NT5C, NT5C3A, NT5DC3, NTHL1, NUBPL, NUDT1, NUDT13, NUDT15, NUDT16, NUDT2, NUDT6, NUDT8, NUDT9, NUF2, NUFIP2, NUP107, NUP133, NUP153, NUP160, NUP214, NUP50, NUP58, NUP62, NUP88, NUP98, NXT1, NXT2, O15384, O95065, OAT, OCIAD1
- OCIAD2, ODAD2, ODF2L, OGDH, OGDHL, OGG1, OIP5, OLFM1, OMA1, OPA1, OPA3, OSBP, OSBPL9, OSCP1, OTC, OTULIN, OVCA2, OXA1L, OXCT1, OXCT2, OXLD1, OXNAD1, OXR1, OXSM, P2RX2, P4HA1, P4HA3, P78542, PACS2, PADI2, PAGE1, PAH, PAM16, PANK2, PAPSS1, PAPSS2, PARK7, PARL, PARP1, PARP15, PARP9, PARS2, PAX9, PAXIP1, PC, PCCA, PCCB, PCDHAC2, PCDHB15, PCDHB16
- PCDHGA8, PCF11, PCGF3, PCK2, PCLAF, PCMTD2, PCP4L1, PCYOX1L, PDE12, PDE2A, PDE4D, PDE6G, PDF, PDHA1, PDHA2, PDHB, PDHX, PDK1, PDK2, PDK3, PDK4, PDLIM4, PDP1, PDP2, PDPK1, PDPR, PDSS1, PDSS2, PDXDC1, PDXP, PECR, PEMT, PEPD, PEX10, PEX16, PEX19, PEX39, PFDN1, PFDN2, PFDN4, PFDN5, PFKFB3, PFKL, PGAM1, PGAM2, PGAM4, PGAM5, PGAP4, PGF, PGM2L1
- PGS1, PHACTR3, PHB1, PHB2, PHLDB3, PHYHIP, PHYHIPL, PHYKPL, PI4K2A, PI4KAP2, PI4KB, PICK1, PIF1, PIGS, PILRB, PIN4, PINK1, PISD, PITRM1, PIWIL4, PKLR, PLA2G15, PLA2G4B, PLAAT2, PLAAT3, PLBD2, PLCXD2, PLD3, PLD6, PLEKHG2, PLEKHJ1, PLEKHO1, PLIN5, PLK2, PLN, PLPBP, PLPP2, PLSCR3, PLTP, PLXNC1, PMAIP1, PMPCA, PMPCB, PMS2P3, PMVK, PNKD, PNPLA3, PNPLA4, PNPLA8, PNPO
- PNPT1, POLD4, POLDIP2, POLG, POLG2, POLN, POLQ, POLR1G, POLR2M, POLRMT, POTEB, POTEB3, POTEC, POU5F1, PPA2, PPCS, PPFIBP2, PPIB, PPIF, PPM1J, PPM1K, PPOX, PPP1CC, PPP1R15A, PPP1R27, PPP1R3D, PPP1R3E, PPP1R8, PPP2CA, PPP2R1A, PPP2R1B, PPP2R2B, PPP3CB, PPP4R2, PPTC7, PRDX1, PRDX3, PRDX5, PRELID1, PRELID3A, PRELID3B, PREPL, PRIM1, PRIMPOL, PRKAR2B, PRKCE, PRKN, PRMT8, PRORP, PRR5
- PSEN1, PSEN2, PSMA2, PSMA7, PSMA8, PSMB3, PSMB4, PSMB5, PSME1, PSME2, PSME4, PSMG4, PSPC1, PSTPIP2, PTCD1, PTCD2, PTCD3, PTER, PTGES, PTGES2, PTGR2, PTGR3, PTHLH, PTK7, PTOV1, PTP4A3, PTPMT1, PTPN14, PTPN4, PTPN6, PTPN7, PTPRH, PTPRT, PTRH1, PTRH2, PTRHD1, PTS, PUM1, PUS1, PUS10, PUS7, PWWP3A, PYCARD, PYCR1, PYCR2, PYCR3, PYGB, PYROXD1, PYROXD2, PYURF
- Q05B42, Q05CV6, Q08AJ9, Q08ET0, Q0QEN7, Q0VAL7, Q14455, Q14666, Q15607, Q16768, Q1RLL8, Q1RMZ4, Q2M1J6, Q2PPL5, Q2QD09, Q2TSD0, Q32MC3, Q3MSN4, Q3T7C7, Q495V5, Q49A63, Q49AI2, Q49AL4, Q4G0F4, Q4G104, Q4G1C4, Q4GZS9, Q4KMT7, Q4LE40, Q4W5N8, Q502X4, Q504V9, Q53F11, Q53F55, Q53FP3, Q53FS6, Q53FV0, Q53G25, Q53G26, Q53GB0, Q53H36, Q53HE2, Q53RX3, Q53XN1, Q53XY9, Q53Y41, Q53YD7, Q53Z07, Q53ZR5, Q546Y9
- Q562E5, Q567R0, Q567R6, Q59E88, Q59EE4, Q59EG3, Q59EI3, Q59FK2, Q59G34, Q59GC2, Q59GF1, Q59GT2, Q59HG9, Q59HH3, Q5BJF5, Q5FWY2, Q5HYG7, Q5HYG8, Q5JAM2, Q5JPC1, Q5JRG1, Q5JWD1, Q5LJA5, Q5QNZ2, Q5QPE7, Q5QPE8, Q5QPK2, Q5R352, Q5RZ99, Q5SZR1, Q5T1Z0, Q5T4P9, Q5T4U5, Q5T7P5, Q5TCH5, Q5TE63, Q5TYM6, Q5U676, Q5ULA9, Q5VVD0, Q5VW52, Q5VYB9, Q5VZ30, Q5Y7H2, Q68D38, Q69FE3, Q6AWC5, Q6FGA0, Q6FGD7, Q6FGG4
- Q6FGU2, Q6FGV9, Q6FGX2, Q6FHU2, Q6FI36, Q6FIH7, Q6FII1, Q6IAX2, Q6IBA0, Q6IBB5, Q6IBC4, Q6IBG8, Q6IBK0, Q6IBR2, Q6IBV1, Q6ICT4, Q6IPX4, Q6IRT1, Q6LEN5, Q6LEN6, Q6LEU9, Q6MZF9, Q6NVY4, Q6NVY8, Q6P1K9, Q6P1N2, Q6P4J0, Q6PEJ8, Q6PEK7, Q6PJ05, Q6PJC3, Q6PKB3, Q6QJ80, Q6UUU9, Q6ZMM3, Q6ZQV4, Q6ZRV0, Q6ZS38, Q6ZTH0, Q75MH1, Q75MR5, Q7KZA3, Q7L2M7, Q7LD69, Q7RTW5, Q7Z4L3, Q7Z4Y4, Q7Z599, Q7Z5W8, Q7Z6E1
- Q86T70, Q86TZ5, Q86U25, Q86V02, Q86WV2, Q86YI5, Q8IU67, Q8IY73, Q8IYY2, Q8IZH9, Q8IZM6, Q8IZR3, Q8J015, Q8N1C8, Q8N1G6, Q8N5Z9, Q8N6I9, Q8N712, Q8N8U5, Q8NG26, Q8TAF6, Q8TAS0, Q8TBB7, Q8TBC8, Q8TE01, Q8WZ48, Q96AL9, Q96AM7, Q96BK8, Q96CP5, Q96D16, Q96GL3, Q96HZ0, Q96JQ3, Q96KB3, Q96PJ7, Q96QL0, Q96S08, Q96T67, Q9BPU5, Q9BSK3, Q9H5H1, Q9H6P9, Q9H6V3, Q9H7R2, Q9H8R6, Q9H9C0, Q9H9J7, Q9NSG9, Q9NSR3
- Q9NT06, Q9NW35, Q9P025, Q9P0T5, Q9UG59, Q9UJD7, Q9Y3Z0, Q9Y4T0, Q9Y6T4, QDPR, QKI, QPCT, QPCTL, QPRT, QRFPR, QRSL1, QTRT1, QTRT2, RAB11FIP1, RAB11FIP5, RAB29, RAB32, RAB36, RAB38, RAB40AL, RAB7A, RACK1, RAD51, RAD51C, RAE1, RAF1, RAI1, RALB, RALGAPA1, RANBP17, RANBP2, RANBP3, RANGAP1, RAP1GDS1, RAPGEF3, RARS2, RASGEF1C, RASGRF1, RASL10B, RASSF8, RAVER2, RBFA, RBIS, RBM24, RBM38
- RBM43, RCAN2, RCC1L, RCL1, RDH11, RDH13, RDH14, RETSAT, REXO2, RFK, RGMA, RGPD1, RGPD2, RGPD8, RGS13, RGS3, RGS8, RHOBTB2, RHOT1, RHOT2, RICTOR, RIDA, RIMS3, RIPK1, RITA1, RMDN1, RMDN3, RMI2, RMND1, RNASEL, RNF10, RNF115, RNF126, RNF138, RNF144B, RNF39, ROMO1, RPL10A, RPL11, RPL12, RPL13, RPL13A, RPL13AP3, RPL14, RPL15, RPL17, RPL18A, RPL19, RPL21, RPL23
- RPL23A, RPL26, RPL26L1, RPL27, RPL27A, RPL28, RPL3, RPL30, RPL32, RPL34, RPL35A, RPL36, RPL37, RPL37A, RPL39, RPL39L, RPL39P5, RPL3L, RPL5, RPL7L1, RPL8, RPL9P8, RPLP2, RPS11, RPS13, RPS14, RPS15, RPS15A, RPS16, RPS17, RPS19, RPS19BP1, RPS2, RPS20, RPS23, RPS24, RPS28, RPS29, RPS3, RPS4X, RPS4Y1, RPS4Y2, RPS5, RPS6KA6, RPS6KB1, RPS6KC1, RPS6KL1, RPS9, RPUSD2, RPUSD3
- RPUSD4, RRP15, RRP7A, RSAD1, RSAD2, RTKN, RTKN2, RTL10, RTN4IP1, RUVBL2, S100A10, S1PR4, S4R369, SACS, SAMD13, SAMM50, SARDH, SARM1, SARS2, SAXO5, SBDS, SBK3, SCCPDH, SCNM1, SCO1, SCO2, SCP2, SDC3, SDCBP2, SDE2, SDHA, SDHAF1, SDHAF2, SDHAF3, SDHAF4, SDHB, SDHC, SDHD, SDR39U1, SDR9C7, SDS, SEC14L1, SECISBP2, SELENOH, SELENOO, SELENOV, SEMA4D, SENP2, SENP5, SEPTIN14
- SEPTIN4, SERAC1, SERF2, SERPINA5, SERPINB7, SESN3, SETD3, SETD9, SFRP5, SFXN1, SFXN2, SFXN3, SFXN4, SFXN5, SGIP1, SGK1, SH2D5, SH3BP5, SH3BP5L, SH3YL1, SHC2, SHE, SHMT2, SHPK, SHPRH, SIAH1, SIAH3, SIRT1, SIRT3, SIRT4, SIRT5, SIX6, SKP1, SLC11A2, SLC12A1, SLC16A12, SLC1A3, SLC1A6, SLC20A1, SLC20A2, SLC22A4, SLC22A5, SLC25A1, SLC25A10, SLC25A11, SLC25A12, SLC25A13, SLC25A14, SLC25A15, SLC25A16
- SLC25A17, SLC25A18, SLC25A19, SLC25A2, SLC25A20, SLC25A21, SLC25A22, SLC25A23, SLC25A24, SLC25A25, SLC25A26, SLC25A27, SLC25A28, SLC25A29, SLC25A3, SLC25A30, SLC25A31, SLC25A32, SLC25A33, SLC25A34, SLC25A35, SLC25A36, SLC25A37, SLC25A38, SLC25A39, SLC25A4, SLC25A40, SLC25A41, SLC25A42, SLC25A43, SLC25A44, SLC25A46, SLC25A47, SLC25A48, SLC25A5, SLC25A51, SLC25A52, SLC25A53, SLC25A6, SLC26A11, SLC27A1, SLC27A4, SLC30A10, SLC30A2, SLC30A3, SLC30A5, SLC30A6, SLC30A7, SLC30A8, SLC30A9
- SLC33A1, SLC35E1, SLC35E2A, SLC35E3, SLC35E4, SLC35F2, SLC35F6, SLC39A11, SLC3A1, SLC41A1, SLC44A1, SLC51B, SLC67A1, SLC6A13, SLC6A2, SLC8A3, SLC8B1, SLC9A6, SLC9A7, SLC9A8, SLC9B2, SLC9C1, SLIRP, SLIT3, SLITRK3, SLX1B, SLX9, SMARCD2, SMCP, SMDT1, SMG9, SMIM12, SMIM20, SMIM8, SMPDL3A, SMPX, SMURF1, SMYD2, SMYD5, SNCA, SNRNP25, SNUPN, SNX15, SNX19, SOAT1, SOD1, SOD2, SOWAHA, SOX4, SP140
- SPACA9, SPAG16, SPARC, SPART, SPATA17, SPATA18, SPATA20, SPATA2L, SPATA31G1, SPATA7, SPG7, SPHK1, SPHKAP, SPIN4, SPMIP4, SPMIP5, SPRYD3, SPRYD4, SPSB3, SPTLC2, SQOR, SQSTM1, SRBD1, SRC, SREBF2, SRP19, SS18L2, SSBP1, SSC4D, ST3GAL3, ST6GAL2, ST8SIA5, STAP1, STAR, STARD3, STARD3NL, STARD4, STARD7, STING1, STK11, STMN3, STMP1, STOM, STOML1, STOML2, STX11, STX16, STX17, STXBP1, STYXL1
- SUCLA2, SUCLG1, SUCLG2, SUGCT, SUOX, SUPV3L1, SURF1, SURF4, SUV39H2, SWI5, SYNE2, SYNJ2BP, SYT13, SYT15, TACO1, TAF1A, TAFAZZIN, TAGLN, TAGLN2, TAGLN3, TAMM41, TARBP1, TARS2, TAT, TBC1D15, TBC1D32, TBCA, TBCCD1, TBRG4, TCEANC2, TCF15, TCHP, TCIM, TCIRG1, TCL1B, TDRD9, TDRKH, TEDC1, TEFM, TEKTL1, TERT, TEX261, TFAM, TFAP2C, TFAP4, TFB1M, TFB2M, TFCP2L1, TGM2, THAP9
- THEM4, THEM5, THG1L, THNSL1, THOP1, TICAM2, TIGAR, TIMM10, TIMM10B, TIMM13, TIMM17A, TIMM17B, TIMM21, TIMM22, TIMM23, TIMM23B, TIMM29, TIMM44, TIMM50, TIMM8A, TIMM8B, TIMM9, TIMMDC1, TK2, TKT, TKTL1, TKTL2, TLR2, TM9SF4, TMBIM6, TMCO3, TMCO6, TMED7, TMEM11, TMEM126A, TMEM126B, TMEM132A, TMEM132E-DT, TMEM138, TMEM141, TMEM143, TMEM144, TMEM14A, TMEM176A, TMEM177, TMEM186, TMEM223, TMEM30A, TMEM65, TMEM70
- TMIGD1, TMLHE, TMPPE, TMPRSS11A, TNFRSF10A, TNFRSF11A, TNFRSF19, TNFRSF1A, TNFSF12, TNNC1, TNNI1, TNNI2, TNNI3, TNNT1, TNNT2, TNNT3, TNRC18, TOMM20, TOMM20L, TOMM22, TOMM34, TOMM40, TOMM40L, TOMM5, TOMM6, TOMM7, TOMM70, TOP1MT, TOR2A, TP53, TPH1, TPI1, TPPP, TPR, TPRG1L, TRABD, TRAF6, TRAK1, TRAK2, TRAM1L1, TRAP1, TRAPPC11, TRIAP1, TRIB3, TRIM3, TRIM39, TRIT1, TRMT1, TRMT10B, TRMT10C
- TRMT11, TRMT112, TRMT12, TRMT1L, TRMT5, TRMT61B, TRMU, TRNT1, TRPC4AP, TRPT1, TRUB1, TRUB2, TSFM, TSHZ3, TSPO, TSPO2, TSPOAP1, TST, TTC13, TTC19, TTC21B, TTC27, TTC28, TTC32, TTC39B, TTC4, TTLL1, TTLL11, TTLL4, TUB, TUFM, TUSC2, TUSC3, TWF1, TWNK, TXN2, TXNDC16, TXNRD1, TXNRD2, TYMP, TYMS, TYSND1, U3KQ69, UAP1L1, UBA1, UBB, UBD, UBE2H, UBE2I, UBE3B
- UBE3C, UBIAD1, UBR4, UCHL5, UCP1, UCP2, UCP3, UFM1, UGP2, UGT8, ULK4, UMPS, UNC5C, UNG, UPP2, UQCC1, UQCC2, UQCC3, UQCC5, UQCC6, UQCR10, UQCR11, UQCRB, UQCRC1, UQCRC2, UQCRFS1, UQCRH, UQCRQ, UROC1, USP19, USP30, USP48, USP54, UXS1, VARS2, VASH2, VASN, VDAC1, VDAC2, VDAC3, VHL, VPS13C, VPS26C, VPS29, VPS35, VPS35L, VPS4A, VPS4B, VRK2, VWA1
- VWA8, WAPL, WARS2, WDR11, WDR17, WDR31, WDR54, WDR70, WDR81, WDR86, WSB1, WT1-AS, WWOX, X6R390, X6R8U7, XAF1, XAGE1B, XAGE2, XAGE3, XK, XPC, XPNPEP3, XPO7, XPR1, XRCC3, XYLT2, YARS2, YBEY, YDJC, YEATS2, YIPF2, YJEFN3, YKT6, YME1L1, YRDC, ZBED1, ZBED2, ZBTB3, ZBTB6, ZBTB9, ZC2HC1C, ZCCHC12, ZCCHC24, ZDHHC14, ZKSCAN1, ZMAT2, ZMIZ2, ZNF117, ZNF138, ZNF19
- ZNF200, ZNF211, ZNF217, ZNF223, ZNF230, ZNF26, ZNF398, ZNF407, ZNF428, ZNF445, ZNF467, ZNF48, ZNF596, ZNF625, ZNF644, ZNF678, ZNF7, ZNF710, ZNF787, ZNF862, ZNF875, ZNFX1, ZNHIT3, ZSCAN32, ZSWIM1, ZSWIM9, ZZEF1

Category: mitochondrion